Lipid IV(A) biosynthesis in Methylococcus capsulatus (strain ATCC 33009 / NCIMB 11132 / Bath)

Class: Glycolipid biosynthesis

Sub-pathway: lipid IV(A) from (3R)-3-hydroxytetradecanoyl-[acyl-carrier-protein] and UDP-N-acetyl-alpha-D-glucosamine
Step 2 of 6: UDP-3-O-acyl-N-acetylglucosamine deacetylase, gene lpxC (MCA2422), UniProt Q604W4, EC 3.5.1.108
  a UDP-3-O-[(3R)-3-hydroxyacyl]-N-acetyl-alpha-D-glucosamine + H2O = a UDP-3-O-[(3R)-3-hydroxyacyl]-alpha-D-glucosamine + acetate [RHEA:67816]
  Cofactors: Zn(2+)
  Function: Catalyzes the hydrolysis of UDP-3-O-myristoyl-N-acetylglucosamine to form UDP-3-O-myristoylglucosamine and acetate, the committed step in lipid A biosynthesis.
  Evidence for the pathway: by sequence model
Step 6 of 6: Tetraacyldisaccharide 4'-kinase, gene lpxK (MCA0633), UniProt Q60B49, EC 2.7.1.130
  a lipid A disaccharide + ATP = a lipid IVA + ADP + H(+) [RHEA:67840]
  Function: Transfers the gamma-phosphate of ATP to the 4'-position of a tetraacyldisaccharide 1-phosphate intermediate (termed DS-1-P) to form tetraacyldisaccharide 1,4'-bis-phosphate (lipid IVA).
  Evidence for the pathway: by sequence model
